A biochemical reaction

Equation:
CTP + N-Methylethanolamine phosphate <=> Diphosphate + CDP-N-methylethanolamine

Compounds:
* Diphosphate (C00013, H4P2O7)
* CTP (C00063, C9H16N3O14P3)
* N-Methylethanolamine phosphate (C01210, C3H10NO4P)
* CDP-N-methylethanolamine (C03486, C12H22N4O11P2)

Substrate-product pairs:
* N-Methylethanolamine phosphate / CDP-N-methylethanolamine (RC00002)

Name of this reaction: CTP:N-methylethanolamine-phosphate cytidylyltransferase
KEGG reaction R03375

Enzymes:
* N-methylphosphoethanolamine cytidylyltransferase (EC 2.7.7.57)

Cross-references:
* RHEA: 10579
